Curated chemical-gene interactions, Comparative Toxicogenomics Database
Organism: Pimephales promelas

The compound binds to protein:
- ESR1 (PMID 19913605)

Compound: Zeranol (MeSH D015029)
